Reaction: D-threo-isocitrate(3-) + NAD(+) = NADH + 2-oxoglutarate + CO2
Not balanced or not checked.
Compounds:
- D-threo-isocitrate(3-) (MNXM1092285; biggM:MNXM162)
- NAD(+) (MNXM8; chebi:57540), C21H26N7O14P2, charge -1, SMILES NC(=O)C1=CC=C[N+]([C@@H]2O[C@H](COP(=O)([O-])OP(=O)([O-])OC[C@H]3O[C@@H](N4C=NC5=C4N=CN=C5N)[C@H](O)[C@@H]3O)[C@@H](O)[C@H]2O)=C1
- NADH (MNXM10; chebi:57945), C21H27N7O14P2, charge -2, SMILES NC(=O)C1=CN([C@@H]2O[C@H](COP(=O)([O-])OP(=O)([O-])OC[C@H]3O[C@@H](N4C=NC5=C4N=CN=C5N)[C@H](O)[C@@H]3O)[C@@H](O)[C@H]2O)C=CC1
- 2-oxoglutarate (MNXM1368744; chebi:16810), C5H4O5, charge -2, SMILES O=C([O-])CCC(=O)C(=O)[O-]
- CO2 (MNXM13; chebi:16526), CO2, charge 0, SMILES O=C=O

The same reaction in each source database:
- BiGG: 2-Oxoglutarate + CO2 CO2 + Nicotinamide adenine dinucleotide - reduced = Nicotinamide adenine dinucleotide + D-threo-isocitrate(3-)

Names: ISOCITRATE-DEHYDROGENASE-NAD+-RXN

Source identifiers: BiGG ICHDx
MetaNetX MNXR158972
